SCTR: innate immunity interactions
Curated in InnateDB. Organism: Homo sapiens.

- SNTA1 physically interacts with SCTR (physical interaction). peptide array, PMID 15123239; unspecified method, PMID 15123239